Genomic Landscape of Pheochromocytoma and Paraganglioma
Genomic Landscape of Pheochromocytoma and Paraganglioma. Ivana Jochmanova, et al. Trends Cancer. ;4(1):6-9. PMC5819363, Figure 1

A) Mutations in PHEO/PGL susceptibility genes belonging to the pseudohypoxic signaling cluster result in direct or indirect activation of the hypoxia signaling (HIF) pathway even in the presence of sufficient amount of oxygen (pseudohypoxia). Inactivating mutations in SDHx, SDHAF2, FH, or MDH2 lead to accumulation of Krebs cycle metabolites, such as succinate, fumarate, pyruvate, or glutamine, which is followed by activation of pseudohypoxic signaling and transcription of HIF target genes. VHL, EGLN1/2, and HIF2A genes are directly involved in hypoxic signaling. Mutations in these genes are associated with activation of the HIF signaling pathway. Pseudohypoxic signaling drives cell proliferation, deregulation of cellular energy and metabolism, angiogenesis, invasion and metastasis. B) Kinase signaling cluster includes mutations in genes involved in abnormal activation of kinase signaling, particularly PI3K/AKT, mTOR, and RAS/MAPK pathways. Activation of these pathways is associated with cell proliferation and survival, evasion from apoptosis, and chromatin remodeling. Kinase signaling pathways in PHEO and PGL can be disrupted by mutations in NF1, KIF1B, MAX, RET, TMEM127, H-RAS, and ATRX genes. Rarely, mutations in K-RAS, FGFR genes and fusion genes involving NGFR, BRAF, or NF1 can be found in PHEOs/PGLs. C) Recently, the Wnt signaling pathway has been implied to play role in PHEO/PGL pathogenesis based on the identification of CSDE1 mutations and MAML3 fusion genes []. D) Mutations in SDHx and FH genes result in an accumulation of succinate and fumarate and mutated IDH1 activity that results in conversion of α-ketoglutarate to the oncometabolite D2HG. Succinate, fumarate, D2HG, and L2HG function as competitive inhibitors of α-ketoglutarate–dependent dioxygenases. Inhibition of reactions mediated by α-ketoglutarate-dependent dioxygenases leads to DNA and histone hypermethylation, activation of hypoxic responses, and inhibition of collagen maturation and folding.Abbreviations: 4EBP1, eukaryotic translation initiation factor 4E binding protein 1; α-KGDH, alpha-ketoglutarate dehydrogenase; Acetyl-CoA, acetyl-coenzyme A; ACO, aconitase; AKT, AKT serine/threonine kinase; ATRX, ATRX, chromatin remodeler; BRAF, B-Raf proto-oncogene; CS, citrate synthase; CSDE1, cold shock domain containing E1; D2HG, D-2-hydroxyglutarate; Dvl, Dishevelled segment polarity protein; EGLN1/2/3, egl-9 prolyl hydroxylase 1, 2, 3; ERK, mitogen-activated protein kinase 1; FGFR, fibrablast growth factor receptor; FH, fumarate hydratase; Gli1/2, GLI family zinc finger 1, 2; GLUT, glucose transporter; GSK3, glycogen synthase kinase 3; HIF, hypoxia-inducible factor; HIF2A, hypoxia-inducible factor 2 alpha; H-RAS, HRas proto-oncogene, GTPase; IDH1/2, isocitrate dehydrogenase 1, 2; JMJD, Jumoni C domain-containing histone lysine demethylases; KIF1B, kinesin family member 1B; K-RAS, KRAS proto-oncogene, GTPase; L2HG, L-2-hydroxyglutarate; MAPK, mitogen activated kinase; MAML3, mastermind like transcriptional coactivator 3; MAX, MYC associated factor X; MDH2, malate dehydrogenase 2; MDM2, MDM2 proto-oncogene; mTOR, mechanistic target of rapamycin; MYC, MYC proto-oncogene; NF1, neurofibromin 1; NGFR, nerve growth factor receptor; PDH, pyruvate dehydrogenase; PHD1/2, egl-9 family hypoxia inducible factor 2, 1; PHEO/PGL, pheochromocytoma/paraganglioma; PI3K, phosphatidylinositol-3-kinase; RAC, Rho guanine nucleotide exchange factors; RAS, RAS type GTPase family; RET, RET proto-oncogene; Rheb, Ras homolog enriched in brain; ROS, reactive oxygen species; SDHx, succinate dehydrogenase subunits A, B, C, D, SDHAF2, succinate dehydrogenase complex assembly factor 2; SMO, Smoothened, frizzled class receptor; SUCLG, succinyl-coenzyme A ligase; TETs, tet methylcytosine dioxygenases; TMEM127, transmembrane protein 127; TP53, tumor protein 53; TSC1/2, TSC complex subunit 1, 2; VHL, von Hippel-Lindau tumor suppressor,

Automatic matches of the figure's words to Homo sapiens gene names (unchecked): FH, MDH2, VHL, CSDE1, CTNNB1, MYC, SMO, RHEB, TSC2, TSC1, TMEM127, ATRX, RET, NGFR, NF1, MAX
